Organism: Homo sapiens

Regulation collected from pathway and interaction resources:
CTNNB1 (Catenin beta-1) induces transcription of [this gene product] [TransmiR; PMID 23333633, 24335145, 25755709, 25813403]
HIF1A (Hypoxia-inducible factor 1-alpha) induces transcription of [this gene product] [TransmiR; PMID 26205124, 26309161]
RELA (Transcription factor p65) induces transcription of [this gene product] [TransmiR; PMID 25906011, 28122586]
SOX2 (Transcription factor SOX-2) induces transcription of [this gene product] [TransmiR; PMID 25156079, 27226706]
STAT3 (Signal transducer and activator of transcription 3) induces transcription of [this gene product] [TransmiR; PMID 25873390, 27246830]
ZEB1 (Zinc finger E-box-binding homeobox 1) activates (majority of sources) or inhibits [this gene product] [TransmiR; PMID 24277930, 25394902]
AR (Androgen receptor) induces transcription of [this gene product] [TransmiR; PMID 27109471]
CDKN1A (Cyclin-dependent kinase inhibitor 1) regulates transcription of [this gene product] [TransmiR; PMID 24277930]
CEBPA (CCAAT/enhancer-binding protein alpha) represses transcription of [this gene product] [TransmiR; PMID 28663557]
DDX5 (Probable ATP-dependent RNA helicase DDX5) induces transcription of [this gene product] [TransmiR; PMID 22086602]
ETS1 (Protein C-ets-1) represses transcription of [this gene product] [TransmiR; PMID 24080728]
HDAC2 (Histone deacetylase 2) represses transcription of [this gene product] [TransmiR; PMID 23625969]
HNF4A (Hepatocyte nuclear factor 4-alpha) induces transcription of [this gene product] [TransmiR; PMID 24335145]
HSF2 (Heat shock factor protein 2) induces transcription of [this gene product] [TransmiR; PMID 25394902]
IL2 (Interleukin-2) induces transcription of [this gene product] [TransmiR; PMID 20935646]
KLF3 (Krueppel-like factor 3) represses transcription of [this gene product] [TransmiR; PMID 26314219]
KLF4 (Krueppel-like factor 4) induces transcription of [this gene product] [TransmiR; PMID 28412746]
LEF1 (Lymphoid enhancer-binding factor 1) induces transcription of [this gene product] [TransmiR; PMID 24335145]
MYCN (N-myc proto-oncogene protein) represses transcription of [this gene product] [TransmiR; PMID 23625969]
MYOD1 (Myoblast determination protein 1) induces transcription of [this gene product] [TransmiR; PMID 26234681]
SP1 (Transcription factor Sp1) induces transcription of [this gene product] [TransmiR; PMID 24519909]
SREBF2 (Sterol regulatory element-binding protein 2) induces transcription of [this gene product] [TransmiR; PMID 23823476]
STAT5A (Signal transducer and activator of transcription 5A) induces transcription of [this gene product] [TransmiR; PMID 25873390]

Target: hsa-miR-182-5p
Identifier: MIMAT0000259